Characterised fungal biosynthetic genes: cladosporin (FunBGCs)

Organism: Cladosporium cladosporioides

Genes, in cluster order
- cla3 (AMB51800.1; 2073 aa, +): polyketide synthase Cla3

References: PMID 26783060